Pathway figure: The fate of reductants derived from Glucose-6P dehydrogenase (G6PDH), and more generally Oxidative pentose phosphate pathway (OPPP), in plant cells
Paper: Nitrogen Assimilation, Abiotic Stress and Glucose 6-Phosphate Dehydrogenase: The Full Circle of Reductants. Sergio Esposito. Plants (Basel). 2016 Jun;5(2):24. PMC4931404, F3

Caption: The fate of reductants derived from Glucose-6P dehydrogenase (G6PDH), and more generally Oxidative pentose phosphate pathway (OPPP), in plant cells. (A). In photosynthetic cells, cytosolic OPPP provides NADPH for basal metabolism in the light. Normally, photosynthesis is able to sustain the request of electrons for nitrogen metabolism. Chloroplastic P1-G6PDH results inhibited by NADPH and thus OPPP is inactive in the organelles. (B). In the leaves, under stress conditions, there is an increase of cytosolic OPPP in order to supply NADPH for stress response. An increased expression of cy-G6PDH occurs, together with expression and synthesis of P1- and P0-G6PDH: this causes the formation of heterodimers directed to peroxisomes; there is the activation of a specific machinery formed by oxidative section of OPPP to counteract the stress; or for different metabolic functions in specific plant organs. (C). In the dark, or in heterotrophic tissues—under physiological conditions—chloroplastic (or plastidial) OPPP are activated by P1-G6PDH or P2-G6PDH, respectively, providing reductants for nitrogen assimilation in the dark/heterotrophic conditions. As in leaves, cytosolic OPPP provides NADPH for basal metabolism. (D). In the dark, or in heterotrophic tissues, under stress there is an increase of both cytosolic OPPP (by cy-G6PDH), and chloroplastic/plastidial OPPPs (by P1-G6PDH or P2-G6PDH, respectively), in order to counteract the stress. It is possible to hypothesize (?) the formation of heterodimers directed to peroxisomes (dotted grey arrows), but this has not been proven yet. It must be underlined that P2-G6PDH is able to maintain a high rate even at NADPH/NADP+ ratios normally easily inhibiting P1-G6PDH, thus sustaining the stress response in root/heterotrophic tissues (e.g. enduring drought/salt stress conditions). Abbreviations: NTR, nitrate transporters; NR, Nitrate reductase; NiR, Nitrite reductase; GS, glutamine synthetase; GOGAT, glutamate synthase; Fd, Ferredoxin (red,reduced/ox, oxidated); R5P, ribose-5P; E4P, erythrose-4P; Glu, glutamate; Gln glutamine; 2-OG, 2 oxoglutarate; PTS, peroxisome targeting sequence.
